Organism: Homo sapiens
Source: CORUM
Purification: affinity chromatography technology
Reference: PMID 9565552

Subunits (3):
- ITGA9 (integrin subunit alpha 9): Integrin alpha-9
- ITGB1 (integrin subunit beta 1): Integrin beta-1
- TNC (tenascin C): Tenascin

Complex: ITGA9-ITGB1-TNC complex
Synonyms: integrin complex
Functions: protein binding
